Pyridoxal 5'-phosphate salvage in Idiomarina loihiensis (strain ATCC BAA-735 / DSM 15497 / L2-TR)

Class: Cofactor metabolism

Sub-pathway: pyridoxal 5'-phosphate from pyridoxamine 5'-phosphate
Step 1 of 1: Pyridoxine/pyridoxamine 5'-phosphate oxidase, gene pdxH (IL1209), UniProt Q5QTW7, EC 1.4.3.5
  pyridoxamine 5'-phosphate + O2 + H2O = pyridoxal 5'-phosphate + H2O2 + NH4(+) [RHEA:15817]
  pyridoxine 5'-phosphate + O2 = pyridoxal 5'-phosphate + H2O2 [RHEA:15149]
  Cofactors: FMN
  Function: Catalyzes the oxidation of either pyridoxine 5'-phosphate (PNP) or pyridoxamine 5'-phosphate (PMP) into pyridoxal 5'-phosphate (PLP).
  Evidence for the pathway: by sequence model

Sub-pathway: pyridoxal 5'-phosphate from pyridoxine 5'-phosphate
Step 1 of 1: Pyridoxine/pyridoxamine 5'-phosphate oxidase, gene pdxH (IL1209), UniProt Q5QTW7, EC 1.4.3.5
  pyridoxamine 5'-phosphate + O2 + H2O = pyridoxal 5'-phosphate + H2O2 + NH4(+) [RHEA:15817]
  pyridoxine 5'-phosphate + O2 = pyridoxal 5'-phosphate + H2O2 [RHEA:15149]
  Cofactors: FMN
  Evidence for the pathway: by sequence model
